Type: synthetic organic

Targets:
α1A-adrenoceptor [ADRA1A] (antagonist, selective; pKi 8.9-9.7; human; PMID 10812954, 7752182, 9190863, 32608144)
α1D-adrenoceptor [ADRA1D] (antagonist; pKi 5.7; human; PMID 32608144)

Ligand: SNAP5089